microRNA: mmu-miR-3963
Species: Mus musculus
Database: miRTarBase
Content: experimentally tested microRNA to target interactions; genes are those of the organism named

Weak evidence from HITS-CLIP, PMID 21258322 (1):
- Shroom1 (shroom family member 1)

Weak evidence from HITS-CLIP, PMID 23142080 (2):
Gli3 Cytip

Weak evidence from HITS-CLIP, PMID 23597149 (1):
- Gm5464 (predicted gene 5464)

Weak evidence from HITS-CLIP, PMID 25083871 (3):
Dmrta1 Haus2 Zfp799
